PRUNE2 (prune homolog 2 (Drosophila))
Signalling relations curated in SPIKE. Organism: Homo sapiens.

Interacts with: RCN3 (Y2H) [PMID 16189514, 17145710]; EWSR1 (Y2H) [PMID 16189514, 17145710]